Organism: Mus musculus

Ligands in cell-cell communication lists:
1. Cd52 (CAMPATH-1 antigen): listed by CellChatDB v2, ConnectomeDB2025; CD52 signalling; cell-cell contact; inferred from the human pair; PMID 23685786, 29997173
2. Cd24a: listed by ConnectomeDB2025; PMID 31367043, 19264983
3. Lgals3bp (Galectin-3-binding protein): listed by ConnectomeDB2025; inferred from the human pair; PMID 25320078
4. Ncam1 (Neural cell adhesion molecule 1): listed by ConnectomeDB2025; inferred from the human pair; PMID 20203208

Receptor: Siglecg
Protein name: Sialic acid-binding Ig-like lectin 10